Tyrosine biosynthesis in Levilactobacillus brevis
Subsystem of Ankrah2021 - Genome scale metabolic model of Drosophila gut microbe Lactobacillus brevis (BioModels MODEL2002040005), a genome-scale metabolic model of Levilactobacillus brevis. It holds 1 reaction and 5 genes.

reaction | equation | compartment | EC | gene rule | PMID
TYRTA: Tyrosine transaminase | 3-(4-Hydroxyphenyl)pyruvate + L-Glutamate <=> 2-Oxoglutarate + L-Tyrosine | cytoplasm | 2.6.1.5, 2.6.1.57 | LbDm2_0218 or LbDm2_0218 or LbDm2_1575 or LbDm2_1552 or LbDm2_1031 or LbDm2_1031 or LbDm2_1825 | -

Genes: LbDm2_0218, LbDm2_1575, LbDm2_1552, LbDm2_1031, LbDm2_1825